Cytochrome P450 2A6 (gene CYP2A6, UniProt P11509, HMDBP01567, locus 19q13.2); also called CYPIIA6, Coumarin 7-hydroxylase, Cytochrome P450 IIA3, Cytochrome P450(I), 1,4-cineole 2-exo-monooxygenase

Organism: Homo sapiens
EC: 1.14.14.-
Location: Peripheral membrane protein; Peripheral membrane protein; Endoplasmic reticulum membrane; Microsome membrane
General function: Involved in monooxygenase activity
Specific function: Exhibits a high coumarin 7-hydroxylase activity. Can act in the hydroxylation of the anti-cancer drugs cyclophosphamide and ifosphamide. Competent in the metabolic activation of aflatoxin B1. Constitutes the major nicotine C-oxidase. Acts as a 1,4-cineole 2-exo-monooxygenase. Possesses low phenacetin O-deethylation activity.
Domains: p450 (PF00067)

Reactions
1,4-cineole + NADPH+Oxygen = 2-exo-hydroxy-1,4-cineole + NADP+Water (experimental data)

Pathways
Acetaminophen Metabolism Pathway (SMP00640); Caffeine Metabolism (SMP00028); Caffeine metabolism (map00232); Chemical carcinogenesis - DNA adducts (map05204); Cyclophosphamide Action Pathway (SMP00447); Cyclophosphamide Metabolism Pathway (SMP00604); Drug metabolism - cytochrome P450 (map00982); Drug metabolism - other enzymes (map00983); Ifosfamide Action Pathway (SMP00448); Ifosfamide Metabolism Pathway (SMP00605); Metabolism of xenobiotics by cytochrome P450 (map00980); Nicotine Action Pathway (SMP00431); Nicotine Metabolism Pathway (SMP00628); Retinol Metabolism (SMP00074); Retinol metabolism (map00830); Valproic Acid Metabolism Pathway (SMP00635); Vitamin A Deficiency (SMP00336)

Associated metabolites
Heme; Coumarin; Estradiol; Androstenedione; Formic acid; Estrone; NADP; NADPH; Testosterone; Linoleic acid; Arachidonic acid; Parathion; Oxygen; Formaldehyde; Caffeine; all-trans-Retinoic acid; Paraxanthine; Valproic acid; Water; 5,6-Epoxy-8,11,14-eicosatrienoic acid; 8,9-Epoxyeicosatrienoic acid; Testosterone sulfate; Hydrogen sulfide; 19-Hydroxyandrost-4-ene-3,17-dione; 7a-Hydroxytestosterone; 19-Oxotestosterone; 6-Hydroxymelatonin; 15(S)-HPETE; 14,15-Epoxy-5,8,11-eicosatrienoic acid; 11,12-Epoxyeicosatrienoic acid; 16(R)-HETE; 11,12,15-THETA; 11H-14,15-EETA; 11,14,15-THETA; 9,10-Epoxyoctadecenoic acid; 12,13-EpOME; Codeine; Citalopram; 15H-11,12-EETA; 19-Oxoandrost-4-ene-3,17-dione; 19-Hydroxytestosterone; 19(S)-HETE; Menadione (PMID 19934256); Amphetamine (PMID 19934256); Nicotine (PMID 19934256); Azithromycin (PMID 19934256); N-Desmethyleletriptan (PMID 19934256); 12-Hydroxynevirapine (PMID 19515014); Diethylstilbestrol (PMID 21553654); Lidocaine (PMID 19934256); 4-ene-Valproic acid (PMID 19515014, 19934256); Floxuridine (PMID 12451471); Chlorzoxazone (PMID 19934256); Progesterone (PMID 19934256); Tetrahydrocannabinol (PMID 19934256); Montelukast (PMID 19515014); Zidovudine (PMID 19934256); 4-Hydroxycyclophosphamide (PMID 19934256); Fluorouracil (PMID 19934256); Methoxsalen (PMID 19934256); Cinnarizine (PMID 19515014, 19934256); Cisapride (PMID 19934256); Clofibrate (PMID 19934256); N-Desmethyltamoxifen (PMID 19934256); Flurazepam (PMID 1971572, 18936109); Tranylcypromine (PMID 19934256); Methimazole (PMID 19934256); 4-Hydroxypropofol (PMID 19934256); Prednisolone (PMID 19934256); Clomifene (PMID 19934256); Isoniazid (PMID 19934256); Formoterol (PMID 17627976, 10671910); Letrozole (PMID 19934256); Metyrapone (PMID 19934256); Methoxyflurane (PMID 19934256); Selegiline (PMID 19300583, 17495414, 19934256); Memantine (PMID 19934256); Rifampin (PMID 19934256); Norfloxacin (PMID 19934256); Pilocarpine (PMID 19934256); Miconazole (PMID 19934256); Nifedipine; Desipramine (PMID 19934256); Trifluoroacetic acid (PMID 19442086, 19934256); 3-Dechloroethylifosfamide (PMID 16702183, 10348794, 19934256); Dexfenfluramine (PMID 19934256); Fomepizole (PMID 19934256); Dexamethasone (PMID 19934256); Sevoflurane (PMID 19934256); Arformoterol (PMID 17627976, 10671910); Amobarbital (PMID 19934256); Troleandomycin (PMID 19934256); 3-Hydroxymethylantipyrine (PMID 19934256); Flunitrazepam (PMID 19934256); Flunarizine (PMID 19515014, 19934256); Nilvadipine (PMID 19934256); Fospropofol (PMID 9771309); Sulfaphenazole (PMID 19934256); Phenacetin

Gene Ontology
Biological process: exogenous drug catabolic process; coumarin catabolic process; steroid metabolic process; xenobiotic metabolic process; small molecule metabolic process
Cellular component: endoplasmic reticulum membrane
Function: heme binding; cation binding; metal ion binding; binding; catalytic activity; ion binding; transition metal ion binding; oxidoreductase activity; electron carrier activity; iron ion binding; oxidoreductase activity, acting on paired donors, with incorporation or reduction of molecular oxygen, reduced flavin or flavoprotein as one donor, and incorporation of one atom of oxygen; monooxygenase activity
Molecular function: coumarin 7-hydroxylase activity; oxidoreductase activity, acting on paired donors, with incorporation or reduction of molecular oxygen, reduced flavin or flavoprotein as one donor, and incorporation of one atom of oxygen; heme binding; iron ion binding; electron carrier activity
Process: oxidation reduction; metabolic process

References
PMID 14702039, PMID 15489334, PMID 15057824, PMID 12721789, PMID 15469410, PMID 18779312, PMID 2322567, PMID 2726448, PMID 2748347, PMID 1889415, PMID 1944238, PMID 11278503, PMID 3856261, PMID 16086027, PMID 17125252, PMID 9409631, PMID 10544257, PMID 11237731, PMID 15618701, PMID 18360915, PMID 18216723